Pathway: iron-sulfur cluster biosynthesis
Organism: Pectobacterium atrosepticum (strain SCRI 1043 / ATCC BAA-672) (Erwinia carotovora subsp. atroseptica)

Class: Cofactor biosynthesis

Member: Cysteine desulfurase IscS, gene iscS (ECA3237), UniProt Q6D259, EC 2.8.1.7
  (sulfur carrier)-H + L-cysteine = (sulfur carrier)-SH + L-alanine [RHEA:43892]
  Cofactors: pyridoxal 5'-phosphate
  Location: Cytoplasm
  Function: Master enzyme that delivers sulfur to a number of partners involved in Fe-S cluster assembly, tRNA modification or cofactor biosynthesis. Catalyzes the removal of elemental sulfur atoms from cysteine to produce alanine. Functions as a sulfur delivery protein for Fe-S cluster synthesis onto IscU, an Fe-S scaffold assembly protein, as well as other S acceptor proteins.
  Evidence for the pathway: by sequence model
Member: Cysteine desulfuration protein SufE, gene sufE (ECA1864), UniProt Q6D624
  Location: Cytoplasm
  Function: Participates in cysteine desulfuration mediated by SufS. Cysteine desulfuration mobilizes sulfur from L-cysteine to yield L-alanine and constitutes an essential step in sulfur metabolism for biosynthesis of a variety of sulfur-containing biomolecules. Functions as a sulfur acceptor for SufS, by mediating the direct transfer of the sulfur atom from the S-sulfanylcysteine of SufS, an intermediate product of cysteine desulfuration process.
  Evidence for the pathway: by sequence model
Member: Cysteine desulfurase, gene sufS (ECA1863), UniProt Q6D625, EC 2.8.1.7, 4.4.1.16
  (sulfur carrier)-H + L-cysteine = (sulfur carrier)-SH + L-alanine [RHEA:43892]
  L-selenocysteine + AH2 = hydrogenselenide + L-alanine + A + H(+) [RHEA:11632]
  Cofactors: pyridoxal 5'-phosphate
  Location: Cytoplasm
  Evidence for the pathway: by sequence model
